References for The OmpO Outer Membrane Porin (OmpO) Family (TC 1.B.86)
============================================================

Ku, R.H., L.H. Li, Y.F. Liu, E.W. Hu, Y.T. Lin, H.F. Lu, and T.C. Yang. (2023). Implication of the σ Regulon Members OmpO and σ in the Δ-Mediated Decrease of Oxidative Stress Tolerance in Stenotrophomonas maltophilia. Microbiol Spectr 11: e0108023.
Yang, T.C., S.C. Wu, T.Y. Yeh, H.F. Lu, Y.T. Lin, and L.H. Li. (2025). NagPIBAF upregulation and ompO downregulation compromise oxidative stress tolerance of Stenotrophomonas maltophilia. BMC Microbiol 25: 122.